# C1y-C8x:O1a-*:C1y+C2x-C8x+C8x; C1y-C8x:O1a-*:C1y+C2x-C8x+C8x
KEGG reaction class RC00951 (atom-type changes at the reaction centre, the different atoms and the matched atoms)

Substrate-product pairs:
  Phthalate / cis-4,5-Dihydroxycyclohexa-1(6),2-diene-1,2-dicarboxylate
  Benzene / cis-1,2-Dihydrobenzene-1,2-diol
  Fluorobenzene / 4-Fluorocyclohexadiene-cis,cis-1,2-diol

Reactions:
  Phthalate + Oxygen + NADH + H+ <=> cis-4,5-Dihydroxycyclohexa-1(6),2-diene-1,2-dicarboxylate + NAD+ (R03630)
  Benzene + Oxygen + NADH + H+ <=> cis-1,2-Dihydrobenzene-1,2-diol + NAD+ (R03543)
  Fluorobenzene + NADH + Oxygen + H+ <=> 4-Fluorocyclohexadiene-cis,cis-1,2-diol + NAD+ (R08103)

Pathways:
  Chlorocyclohexane and chlorobenzene degradation (rn00361)
  Benzoate degradation (rn00362)
  Fluorobenzoate degradation (rn00364)
  Polycyclic aromatic hydrocarbon degradation (rn00624)
  Metabolic pathways (rn01100)
  Microbial metabolism in diverse environments (rn01120)
  Degradation of aromatic compounds (rn01220)

Orthologs:
  benzene/toluene/chlorobenzene dioxygenase subunit alpha [EC:1.14.12.3 1.14.12.11 1.14.12.26] (K03268)
  benzene/toluene/chlorobenzene dioxygenase subunit beta [EC:1.14.12.3 1.14.12.11 1.14.12.26] (K16268)
  phthalate 4,5-dioxygenase [EC:1.14.12.7] (K18068)
  phthalate 4,5-dioxygenase reductase component [EC:1.18.1.-] (K18069)
  benzene/toluene/chlorobenzene dioxygenase ferredoxin component (K18089)
  benzene/toluene/chlorobenzene dioxygenase ferredoxin reductase component [EC:1.18.1.3 1.18.1.-] (K18090)
